Relations of Homo sapiens psychosine(1+) in Recon X, through Pathway Commons
Pathway Commons derived these pairs by rule from the database's reactions. Any PMIDs belong to those reactions, and may not test the pair.

psychosine(1+) is produced from D-galactopyranose [PMID 8281145]; sphingosine(1+) [PMID 8281145].
psychosine(1+) is used to produce D-galactopyranose [PMID 8281145]; adenosine 3',5'-bismonophosphate(4-) [PMID 1330860]; psychosine sulfate [PMID 1330860]; sphingosine(1+) [PMID 8281145].
psychosine(1+) reacts with 3'-phosphonato-5'-adenylyl sulfate(4-) [PMID 1330860].